Pathway: L-arginine degradation via ADI pathway
Organism: Photobacterium profundum (strain SS9)

Class: Amino-acid degradation

Sub-pathway: carbamoyl phosphate from L-arginine
Step 2 of 2: Ornithine carbamoyltransferase, catabolic, gene arcB (PBPRA0475), UniProt Q6LUW9, EC 2.1.3.3
  carbamoyl phosphate + L-ornithine = L-citrulline + phosphate + H(+) [RHEA:19513]
  Location: Cytoplasm
  Evidence for the pathway: by sequence model
